N-Acetyl-D-phenylalanine (cpd03338) in ModelSEED biochemistry

formula C11H12NO3, charge -1, mass 206.0; SMILES CC(=O)N[C@H](Cc1ccccc1)C(=O)[O-]; InChIKey CBQJSKKFNMDLON-SNVBAGLBSA-M

Synonyms: (2R)-2-acetamido-3-phenylpropanoate

KEGG C05620; ChEBI 143878

Formed in:
- Acetyl-CoA + D-Phenylalanine <=> CoA + H+ + N-Acetyl-D-phenylalanine (rxn02754, EC 2.3.1.36)
Consumed in:
- N-Acetyl-D-phenylalanine <=> N-Acetyl-L-phenylalanine (rxn55326)